Cct3: innate immunity interactions
Curated in InnateDB. Organism: Mus musculus.

Complex of 9 interactors (physical association). pull down, B cell, B-lymphoma cell line, PMID 21186367
Eed interacts with Cct3 (physical association). coimmunoprecipitation, stem cell, embryo, PMID 24457600; affinity chromatography technology, PMID 24457600